Possible Homo sapiens genes, matched automatically to the figure's text: MST1, KEAP1, CAT, MAF

Caption: Molecular mechanism of TPs protection against H2O2-induced RAW264.7 cell injury. The excessive production of ROS in H2O2-injured RAW264.7 cells is alleviated and the balance of the oxidoreductase system is maintained by TPs. The expression of Nrf2 is directly affected by the change of intracellular ROS levels, following the Mst/Nrf2 axis maintenance of cellular redox balance and via Nrf2 binding to the ARE in the nucleus and thereby activating HO-1 protein expression. Induction via the Mst/Nrf2 axis and the Keap1/Nrf2/HO-1 pathway appears to represent the antioxidant mechanism of TPs. TPs, tea polyphenols; ROS, reactive oxygen species; Nrf2, nuclear factor (erythroid-derived 2)-like 2; Mst, mammalian STE20-like protein kinase; HO-1, heme oxygenase 1; Keap1, Kelch-like ECH-associated protein 1; ARE, antioxidant response element; SOD, superoxide dismutase; GSH-Px, glutathione peroxidase; CAT, catalase; NO, nitric oxide; MDA, malondialdehyde; Maf, musculoaponeurotic fibrosarcoma; ARE, antioxidant response element.
Paper: Tea polyphenols alleviate hydrogen peroxide-induced oxidative stress damage through the Mst/Nrf2 axis and the Keap1/Nrf2/HO-1 pathway in murine RAW264.7 cells. Qian Li, et al. Exp Ther Med. 2021 Dec;22(6):1473. PMC8561765, F7
Pathway figure: Tea polyphenols alleviate hydrogen peroxide-induced oxidative stress damage through the Mst/Nrf2 axis and the Keap1/Nrf2/HO-1 pathway in murine RAW264.7 cells
